A biochemical reaction

## Equation
Malonyl-CoA + Apigenin 7-O-[beta-D-apiosyl-(1->2)-beta-D-glucoside] <=> CoA + Malonylapiin

## Compounds
CoA (C00010, C21H36N7O16P3S)
Malonyl-CoA (C00083, C24H38N7O19P3S)
Apigenin 7-O-[beta-D-apiosyl-(1->2)-beta-D-glucoside] (C04858, C26H28O14)
Malonylapiin (C05622, C29H30O17)

## Substrate-product pairs
CoA / Malonyl-CoA (RC00004)
Apigenin 7-O-[beta-D-apiosyl-(1->2)-beta-D-glucoside] / Malonylapiin (RC00041)

## Pathways
Flavone and flavonol biosynthesis (map00944)

Name of this reaction: malonyl-CoA:flavone-7-O-beta-D-glucoside 6''-O-malonyltransferase
KEGG reaction R04618

## Enzymes
isoflavone-7-O-beta-glucoside 6''-O-malonyltransferase (EC 2.3.1.115)

## Orthologs
isoflavone 7-O-glucoside-6''-O-malonyltransferase (IF7MAT, K13264)

## Comment
flavonoid glucoside malonyltransferase
